Signaling pathways of the serotonin receptor (5-HTR) subtypes
Role of serotonin receptor signaling in cancer cells and anti-tumor immunity. Surojit Karmakar, et al. Theranostics. 2021;11(11):5296-5312. PMC8039959, F2

Signaling pathways of the serotonin receptor (5-HTR) subtypes. Serotonin signals through 15 receptor subtypes. Most of the receptors belong to GPCRs except the 5-HTR3 subfamily. These receptors activate four major interconnected signaling networks: PI3K/Akt, PKC/Ca2+, MAPK, and PKA-cAMP axis. Here, solid black arrows indicate stimulation of a pathway and black dashed arrows indicate inhibition of a pathway.

Text mining of the figure suggests these Mus musculus genes: gs, Gs, ras, Apk, Pdk1, Mtor, Eif4b
